Curated chemical-gene interactions, Comparative Toxicogenomics Database
Organism: Homo sapiens

The compound results in decreased activity of protein:
- ABCB1 (PMID 14690877)

Interactions in context:
- the compound inhibits the reaction [COMT protein results in increased methylation of Dopamine] (PMID 19462939)
- COMT protein alternative form results in increased methylation of the compound (PMID 19462939)

Compound: 3,4-methylenedioxyethamphetamine (MeSH C051800)
